# Calcium para-aminosalicylate (JP19)
KEGG drug D03368
Also called: Nippas calcium (TN)

Properties
  Formula: (C7H5NO3. Ca)2. 7H2O
  Exact mass: 508.0530
  Mol weight: 508.50

Efficacy
  Antibacterial (tuberculostatic)

Class
  Antibacterial
  DG01966  Antitubercular

Classification
  Anatomical Therapeutic Chemical (ATC) classification > J ANTIINFECTIVES FOR SYSTEMIC USE > J04 ANTIMYCOBACTERIALS > J04A DRUGS FOR TREATMENT OF TUBERCULOSIS > J04AA Aminosalicylic acid and derivatives > J04AA03 Calcium aminosalicylate
  Therapeutic category of drugs in Japan > 6  Agents against pathologic organisms and parasites > 62  Chemotherapeutics > 622  Tuberculosis preparations > 6221  P-aminosalicylates
  Drug groups > Antibacterial > DG01966  Antitubercular > DG01873  Para-aminosalicylate
  Antimicrobials > Antibacterials > Folic acid biosynthesis inhibitor > Aminosalicylic acid
  Drugs listed in the Japanese Pharmacopoeia > Chemicals

Comment
  Paraaminosalicylic acid derivative
  Therapeutic category: 6221
  ATC code: J04AA03
  Chemical structure group: DG01873
  Product (DG01873): D03368<JP> D01643<JP>

Cross-references
  PubChem: 17397517
  LigandBox: D03368
